Organism: Agrobacterium fabrum (strain C58 / ATCC 33970) (Agrobacterium tumefaciens (strain C58))

Member: Acyl carrier protein AcpXL, gene acpXL (Atu1600), UniProt Q8UF02
  Location: Cytoplasm
  Function: Carrier of the growing fatty acid chain in fatty acid biosynthesis. Is involved in the transfer of long hydroxylated fatty acids to lipid A (By similarity).

Pathway: KDO(2)-lipid A biosynthesis (glycolipid biosynthesis) in Agrobacterium fabrum (strain C58 / ATCC 33970) (Agrobacterium tumefaciens (strain C58)).
